2-hydroxy-2-methylbutyric acid
Mus musculus, Comparative Toxicogenomics Database, MeSH C521666

Effects on cell and tissue processes:
- [Podophyllotoxin affects lipid metabolic process] which results in increased abundance of 2-hydroxy-2-methylbutyric acid, in Heart (PMID 39706312)
